SBML model, repository egonw/xenobiotic-metabolism: WP2640

Publication: PMID 17214606, PMID 14998222, PMID 17164689, PMID 15770075, PMID 15257633

The CYP P450 metabolism of aripiprazole has been studied and described in several papers (like the one in the bibliography), except for the original primary literature describing the experiments and the exact metabolite structures. The two CYPs are said to be involved in N-dealkylation and dehydrogenation.
[-:-] This database type is not implemented yet: XMetDB; resource: XMETDB172


Species
- CYP2D6: symbol species_0; initial 0; Ensembl ENSG00000100197
- Product: symbol species_1; initial 0; CHEBI:25212
- dehydroaripiprazole: symbol species_2; initial 0; PubChem 10114519. Also known as OPC14857.
- aripiprazole: symbol species_3; initial 0; HMDB HMDB0005042
- CYP3A43: symbol species_4; initial 0; Ensembl ENSG00000021461

Reactions
1. idf965780e (biochemical reaction): aripiprazole => dehydroaripiprazole
   catalyst: CYP2D6
2. id7653b8d8 (biochemical reaction): aripiprazole => Product
   catalyst: CYP3A43